CEPT1: innate immunity interactions
Curated in InnateDB. Organism: Homo sapiens.

CEPT1 interacts with ELAVL1 (physical association; CEPT1 rna). anti bait coimmunoprecipitation, epithelial cell, cervical cancer cell line, PMID 19322201